PSMC4: pathway-derived functional interactions
Reactome functional interaction network. Organism: Homo sapiens.

- PSMC4 acts on [catalysis] AMER1, ANAPC1, ANAPC10, ANAPC11, ANAPC15, ANAPC16, ANAPC2, ANAPC4, ANAPC5, ANAPC7, APC, APOBEC3G, AURKA, AURKB, AXIN1, AXIN2, BIRC2, BIRC3, BTRC, BUB1B, BUB3, CCDC22, CCND1, CCNE1, CCNE2, CD4, CD40, CD40LG, CDC16, CDC20, CDC23, CDC25A, CDC26, CDC27, CDC6, CDK1, CDK2, CDKN1A, CDKN1B, CFTR, CKS1B, COMMD1, COP1, CRY1, CRY2, CSNK1A1, CTNNB1, CUL1, CUL2, CUL3, CUL5, DVL1, DVL2, DVL3, EGLN1, EGLN3, ELOB, ELOC, EPAS1, FBXL7, FBXO5, FZR1, GLI1, GLI2, GLI3, GMNN, GSK3B, GTSE1, HECW1, HIF1A, HIF3A, HIVEP3, HNRNPD, ITCH, KLHL12, LIMD1, LTA, LTB, LTBR, MAD2L1, MAP3K14, MAPK6, NF1, NFE2L2, NFKB1, NFKB2, NFKBIA, NFKBIB, NFKBIE, NOTCH4, NUMB, OAZ1, OAZ2, OAZ3, ODC1, ORC1, PAK2, PER1, PER2, PLK1, PRICKLE1, PTEN, PTTG1, RB1, RBX1, REL, RELA, RELB, RNF146, ROBO3, RPS27A, RUNX2, RUNX3, SHH, SKP1, SKP2, SMURF2, SPOP, SPRED1, SUFU, TNF, TNFRSF11A, TNFRSF12A, TNFRSF13C, TNFRSF1B, TNFSF11, TNFSF12, TNFSF13B, TNFSF14, TNKS, TNKS2, TP53, TP73, TRAF2, TRAF3, UBA52, UBB, UBC, UBE2C, UBE2D1, UBE2E1, UBE2S, UBXN7, VHL, WWP1, ZSWIM8.
- PSMC4 is acted on by [activation] RPS6KB1.
- PSMC4 is functionally linked, without direction, to [same complex, shared input] ADRM1, NEDD8, NUB1, PAAF1, PSMA1, PSMA2, PSMA3, PSMA4, PSMA5, PSMA6, PSMA7, PSMA8, PSMB1, PSMB2, PSMB3, PSMB4, PSMB5, PSMB6, PSMB7, PSMC1, PSMC2, PSMC3, PSMC5, PSMC6, PSMD1, PSMD10, PSMD11, PSMD12, PSMD13, PSMD14, PSMD2, PSMD3, PSMD4, PSMD5, PSMD6, PSMD7, PSMD8, PSME4, RIPPLY2, SEM1, TBX6, UBD, UCHL5, USP14.
- PSMC4 is functionally linked, without direction, to [same complex] EIF4A1, EIF4E.
- PSMC4 is functionally linked, without direction, to [shared input] PSMD9.